Reaction: H2O + Gly-Pro-2-naphthylamide <-> 2-Naphthylamine + Gly-Pro (SABIO-RK)

Homo sapiens: dipeptidyl-peptidase IV (EC 3.4.14.5), DPP4 (P27487). Source: Isolation and characterization of dipeptidyl peptidase IV from human placenta (PMID 6751824).
  Gly-Pro-2-naphthylamide + H2O => Gly-Pro + 2-Naphthylamine; tissue placenta; pH 8, 37 °C; Km(Gly-Pro-2-naphthylamide) 0.0002 M, Vmax 0.00115 katal g^-1, kcat/Km(Gly-Pro-2-naphthylamide) 6.9e+05 M^-1 s^-1
  Gly-Pro-2-naphthylamide + H2O => Gly-Pro + 2-Naphthylamine; tissue placenta; pH 8, 37 °C; Km(Gly-Pro-2-naphthylamide) 0.0001 M, Vmax 0.0002667 katal g^-1, kcat/Km(Gly-Pro-2-naphthylamide) 3.2e+05 M^-1 s^-1